RHEA:27638: purine-nucleoside phosphorylase

Enzyme classification: EC 2.4.2.1, purine-nucleoside phosphorylase
Equation: xanthosine + phosphate = alpha-D-ribose 1-phosphate + xanthine
Left side:
- xanthosine: CHEBI:18107; formula C10H12N4O6, charge 0; SMILES O=c1[nH]c(=O)c2ncn([C@@H]3O[C@H](CO)[C@@H](O)[C@H]3O)c2[nH]1
- phosphate [hydrogenphosphate]: CHEBI:43474; formula HO4P, charge -2; SMILES O=P([O-])([O-])O
Right side:
- alpha-D-ribose 1-phosphate [α-D-ribose 1-phosphate(2−)]: CHEBI:57720; formula C5H9O8P, charge -2; SMILES O=P([O-])([O-])O[C@H]1O[C@H](CO)[C@@H](O)[C@H]1O
- xanthine [9H-xanthine]: CHEBI:17712; formula C5H4N4O2, charge 0; SMILES O=c1[nH]c(=O)c2nc[nH]c2[nH]1
Reaction SMILES (left to right): O=C1NC(=O)C2=C(N1)N([C@@H]1O[C@H](CO)[C@@H](O)[C@H]1O)C=N2.O=P([O-])([O-])O>>O=P([O-])([O-])O[C@H]1O[C@H](CO)[C@@H](O)[C@H]1O.O=C1NC(=O)C2=C(NC=N2)N1
Status: approved, chemically balanced.
Gene Ontology function: GO:0004731 purine-nucleoside phosphorylase activity
Cross-references: EcoCyc XANTHOSINEPHOSPHORY-RXN; MetaCyc XANTHOSINEPHOSPHORY-RXN; KEGG R02297
Specific form of: a purine D-ribonucleoside + phosphate = a purine nucleobase + alpha-D-ribose 1-phosphate (RHEA:19805)

Enzymes curated in Swiss-Prot (186 proteins, 184 organisms):
- Escherichia coli (strain K12): ppnP, Pyrimidine/purine nucleoside phosphorylase (P0C037; experimental; PMID:27941785)
- Acidovorax ebreus (strain TPSY) (Diaphorobacter sp. (strain TPSY)): ppnP, Pyrimidine/purine nucleoside phosphorylase (B9MBJ1; by sequence model)
- Acidovorax sp. (strain JS42): ppnP, Pyrimidine/purine nucleoside phosphorylase (A1W9F8; by sequence model)
- Acinetobacter baumannii (strain AB307-0294): ppnP, Pyrimidine/purine nucleoside phosphorylase (B7H1G4; by sequence model)
- Acinetobacter baumannii (strain ACICU): ppnP, Pyrimidine/purine nucleoside phosphorylase (B2I2L6; by sequence model)
- Acinetobacter baumannii (strain ATCC 17978 / DSM 105126 / CIP 53.77 / LMG 1025 / NCDC KC755 / 5377): ppnP, Pyrimidine/purine nucleoside phosphorylase (A3M1J3; by sequence model)
- Acinetobacter baumannii (strain AYE): ppnP, Pyrimidine/purine nucleoside phosphorylase (B0VE72; by sequence model)
- Acinetobacter baumannii (strain SDF): ppnP, Pyrimidine/purine nucleoside phosphorylase (B0VLV6; by sequence model)
- Acinetobacter baylyi (strain ATCC 33305 / BD413 / ADP1): ppnP, Pyrimidine/purine nucleoside phosphorylase (Q6FF51; by sequence model)
- Aeromonas hydrophila subsp. hydrophila (strain ATCC 7966 / DSM 30187 / BCRC 13018 / CCUG 14551 / JCM 1027 / KCTC 2358 / NCIMB 9240 / NCTC 8049): ppnP, Pyrimidine/purine nucleoside phosphorylase (A0KK62; by sequence model)
- Aeromonas salmonicida (strain A449): ppnP, Pyrimidine/purine nucleoside phosphorylase (A4SMV5; by sequence model)
- Albidiferax ferrireducens (strain ATCC BAA-621 / DSM 15236 / T118) (Rhodoferax ferrireducens): ppnP, Pyrimidine/purine nucleoside phosphorylase (Q21UZ9; by sequence model)
- Alcanivorax borkumensis (strain ATCC 700651 / DSM 11573 / NCIMB 13689 / SK2): ppnP, Pyrimidine/purine nucleoside phosphorylase (Q0VL74; by sequence model)
- Aliivibrio fischeri (strain ATCC 700601 / ES114) (Vibrio fischeri): ppnP, Pyrimidine/purine nucleoside phosphorylase (Q5E022; by sequence model)
- Aliivibrio fischeri (strain MJ11) (Vibrio fischeri): ppnP, Pyrimidine/purine nucleoside phosphorylase (B5ETU8; by sequence model)
- Aliivibrio salmonicida (strain LFI1238) (Vibrio salmonicida (strain LFI1238)): ppnP, Pyrimidine/purine nucleoside phosphorylase (B6ERS6; by sequence model)
- Anaeromyxobacter sp. (strain Fw109-5): ppnP, Pyrimidine/purine nucleoside phosphorylase (A7HG34; by sequence model)
- Aromatoleum aromaticum (strain DSM 19018 / LMG 30748 / EbN1) (Azoarcus sp. (strain EbN1)): ppnP, Pyrimidine/purine nucleoside phosphorylase (Q5P0Z5; by sequence model)
- Azoarcus olearius: ppnP, Pyrimidine/purine nucleoside phosphorylase (A1K7J6; by sequence model)
- Azotobacter vinelandii (strain DJ / ATCC BAA-1303): ppnP, Pyrimidine/purine nucleoside phosphorylase (C1DM65; by sequence model)
- Burkholderia ambifaria (strain ATCC BAA-244 / DSM 16087 / CCUG 44356 / LMG 19182 / AMMD) (Burkholderia cepacia (strain AMMD)): ppnP, Pyrimidine/purine nucleoside phosphorylase (Q0B8K0; by sequence model)
- Burkholderia ambifaria (strain MC40-6): ppnP, Pyrimidine/purine nucleoside phosphorylase (B1YX25; by sequence model)
- Burkholderia cenocepacia (strain ATCC BAA-245 / DSM 16553 / LMG 16656 / NCTC 13227 / J2315 / CF5610) (Burkholderia cepacia (strain J2315)): ppnP, Pyrimidine/purine nucleoside phosphorylase (B4ELA5; by sequence model)
- Burkholderia cenocepacia (strain HI2424): ppnP, Pyrimidine/purine nucleoside phosphorylase (A0B0V3; by sequence model)
- Burkholderia lata (strain ATCC 17760 / DSM 23089 / LMG 22485 / NCIMB 9086 / R18194 / 383): ppnP, Pyrimidine/purine nucleoside phosphorylase (Q397E7; by sequence model)
- Burkholderia multivorans (strain ATCC 17616 / 249): ppnP, Pyrimidine/purine nucleoside phosphorylase (A9AR64; by sequence model)
- Burkholderia orbicola (strain AU 1054): ppnP, Pyrimidine/purine nucleoside phosphorylase (Q1BNU0; by sequence model)
- Burkholderia orbicola (strain MC0-3): ppnP, Pyrimidine/purine nucleoside phosphorylase (B1K3J6; by sequence model)
- Burkholderia vietnamiensis (strain G4 / LMG 22486) (Burkholderia cepacia (strain R1808)): ppnP, Pyrimidine/purine nucleoside phosphorylase (A4JP25; by sequence model)
- Cellvibrio japonicus (strain Ueda107) (Pseudomonas fluorescens subsp. cellulosa): ppnP, Pyrimidine/purine nucleoside phosphorylase (B3PHG9; by sequence model)
- Chlorobium chlorochromatii (strain CaD3): ppnP, Pyrimidine/purine nucleoside phosphorylase (Q3ATW8; by sequence model)
- Citrifermentans bemidjiense (strain ATCC BAA-1014 / DSM 16622 / JCM 12645 / Bem) (Geobacter bemidjiensis): ppnP, Pyrimidine/purine nucleoside phosphorylase (B5E8R2; by sequence model)
- Citrobacter koseri (strain ATCC BAA-895 / CDC 4225-83 / SGSC4696): ppnP, Pyrimidine/purine nucleoside phosphorylase (A8AK73; by sequence model)
- Clostridioides difficile (strain 630) (Peptoclostridium difficile): ppnP, Pyrimidine/purine nucleoside phosphorylase (Q186L5; by sequence model)
- Clostridium beijerinckii (strain ATCC 51743 / NCIMB 8052) (Clostridium acetobutylicum): ppnP, Pyrimidine/purine nucleoside phosphorylase (A6LUD4; by sequence model)
- Colwellia psychrerythraea (strain 34H / ATCC BAA-681) (Vibrio psychroerythus): ppnP, Pyrimidine/purine nucleoside phosphorylase (Q47UP5; by sequence model)
- Cronobacter sakazakii (strain ATCC BAA-894) (Enterobacter sakazakii): ppnP, Pyrimidine/purine nucleoside phosphorylase (A7MLW9; by sequence model)
- Cupriavidus metallidurans (strain ATCC 43123 / DSM 2839 / NBRC 102507 / CH34) (Ralstonia metallidurans): ppnP, Pyrimidine/purine nucleoside phosphorylase (Q1LJA2; by sequence model)
- Cupriavidus necator (strain ATCC 17699 / DSM 428 / KCTC 22496 / NCIMB 10442 / H16 / Stanier 337) (Ralstonia eutropha): ppnP, Pyrimidine/purine nucleoside phosphorylase (Q0K784; by sequence model)
- Cupriavidus pinatubonensis (strain JMP 134 / LMG 1197) (Cupriavidus necator (strain JMP 134)): ppnP, Pyrimidine/purine nucleoside phosphorylase (Q46XL0; by sequence model)
- Cupriavidus taiwanensis (strain DSM 17343 / BCRC 17206 / CCUG 44338 / CIP 107171 / LMG 19424 / R1) (Ralstonia taiwanensis (strain LMG 19424)): ppnP, Pyrimidine/purine nucleoside phosphorylase (B3R6D5; by sequence model)
- Dechloromonas aromatica (strain RCB): ppnP, Pyrimidine/purine nucleoside phosphorylase (Q47BM2; by sequence model)
- Delftia acidovorans (strain DSM 14801 / SPH-1): ppnP, Pyrimidine/purine nucleoside phosphorylase (A9BM59; by sequence model)
- Ectopseudomonas mendocina (strain ymp) (Pseudomonas mendocina): ppnP, Pyrimidine/purine nucleoside phosphorylase (A4XVA3; by sequence model)
- Edwardsiella ictaluri (strain 93-146): ppnP, Pyrimidine/purine nucleoside phosphorylase (C5BHN8; by sequence model)
- Enterobacter sp. (strain 638): ppnP, Pyrimidine/purine nucleoside phosphorylase (A4W766; by sequence model)
- Erwinia tasmaniensis (strain DSM 17950 / CFBP 7177 / CIP 109463 / NCPPB 4357 / Et1/99): ppnP, Pyrimidine/purine nucleoside phosphorylase (B2VIS3; by sequence model)
- Escherichia coli (strain 55989 / EAEC): ppnP, Pyrimidine/purine nucleoside phosphorylase (B7L546; by sequence model)
- Escherichia coli (strain ATCC 8739 / DSM 1576 / NBRC 3972 / NCIMB 8545 / WDCM 00012 / Crooks): ppnP, Pyrimidine/purine nucleoside phosphorylase (B1J057; by sequence model)
- Escherichia coli (strain K12 / DH10B): ppnP, Pyrimidine/purine nucleoside phosphorylase (B1XEY0; by sequence model)
- Escherichia coli (strain K12 / MC4100 / BW2952): ppnP, Pyrimidine/purine nucleoside phosphorylase (C4ZTF0; by sequence model)
- Escherichia coli (strain SE11): ppnP, Pyrimidine/purine nucleoside phosphorylase (B6HZJ1; by sequence model)
- Escherichia coli (strain SMS-3-5 / SECEC): ppnP, Pyrimidine/purine nucleoside phosphorylase (B1LIS5; by sequence model)
- Escherichia coli (strain UTI89 / UPEC): ppnP, Pyrimidine/purine nucleoside phosphorylase (Q1RFF2; by sequence model)
- Escherichia coli O127:H6 (strain E2348/69 / EPEC): ppnP, Pyrimidine/purine nucleoside phosphorylase (B7UJL5; by sequence model)
- Escherichia coli O139:H28 (strain E24377A / ETEC): ppnP, Pyrimidine/purine nucleoside phosphorylase (A7ZIE0; by sequence model)
- Escherichia coli O157:H7: ppnP, Pyrimidine/purine nucleoside phosphorylase (P0C039; by sequence model)
- Escherichia coli O157:H7 (strain EC4115 / EHEC): ppnP, Pyrimidine/purine nucleoside phosphorylase (B5Z2U3; by sequence model)
- Escherichia coli O17:K52:H18 (strain UMN026 / ExPEC): ppnP, Pyrimidine/purine nucleoside phosphorylase (B7N8U3; by sequence model)
- Escherichia coli O1:K1 / APEC: ppnP, Pyrimidine/purine nucleoside phosphorylase (A1A863; by sequence model)
- Escherichia coli O45:K1 (strain S88 / ExPEC): ppnP, Pyrimidine/purine nucleoside phosphorylase (B7MD50; by sequence model)
- Escherichia coli O6:H1 (strain CFT073 / ATCC 700928 / UPEC): ppnP, Pyrimidine/purine nucleoside phosphorylase (P0C038; by sequence model)
- Escherichia coli O6:K15:H31 (strain 536 / UPEC): ppnP, Pyrimidine/purine nucleoside phosphorylase (Q0TKP9; by sequence model)
- Escherichia coli O7:K1 (strain IAI39 / ExPEC): ppnP, Pyrimidine/purine nucleoside phosphorylase (B7NJB1; by sequence model)
- Escherichia coli O8 (strain IAI1): ppnP, Pyrimidine/purine nucleoside phosphorylase (B7M3N0; by sequence model)
- Escherichia coli O81 (strain ED1a): ppnP, Pyrimidine/purine nucleoside phosphorylase (B7MPF2; by sequence model)
- Escherichia fergusonii (strain ATCC 35469 / DSM 13698 / CCUG 18766 / IAM 14443 / JCM 21226 / LMG 7866 / NBRC 102419 / NCTC 12128 / CDC 0568-73): ppnP, Pyrimidine/purine nucleoside phosphorylase (B7LMJ4; by sequence model)
- Geobacter metallireducens (strain ATCC 53774 / DSM 7210 / GS-15): ppnP, Pyrimidine/purine nucleoside phosphorylase (Q39UR5; by sequence model)
- Geobacter sp. (strain M21): ppnP, Pyrimidine/purine nucleoside phosphorylase (C6E375; by sequence model)
- Geobacter sulfurreducens (strain ATCC 51573 / DSM 12127 / PCA): ppnP, Pyrimidine/purine nucleoside phosphorylase (Q74DI8; by sequence model)
- Geotalea daltonii (strain DSM 22248 / JCM 15807 / FRC-32) (Geobacter daltonii): ppnP, Pyrimidine/purine nucleoside phosphorylase (B9M2Y9; by sequence model)
- Geotalea uraniireducens (strain Rf4) (Geobacter uraniireducens): ppnP, Pyrimidine/purine nucleoside phosphorylase (A5G3P2; by sequence model)
- Hahella chejuensis (strain KCTC 2396): ppnP, Pyrimidine/purine nucleoside phosphorylase (Q2SC73; by sequence model)
- Herminiimonas arsenicoxydans: ppnP, Pyrimidine/purine nucleoside phosphorylase (A4G3H0; by sequence model)
- Hydrogenovibrio crunogenus (strain DSM 25203 / XCL-2) (Thiomicrospira crunogena): ppnP, Pyrimidine/purine nucleoside phosphorylase (Q31FE7; by sequence model)
- Janthinobacterium sp. (strain Marseille) (Minibacterium massiliensis): ppnP, Pyrimidine/purine nucleoside phosphorylase (A6SW89; by sequence model)
- Klebsiella pneumoniae subsp. pneumoniae (strain ATCC 700721 / MGH 78578): ppnP, Pyrimidine/purine nucleoside phosphorylase (A6T5B6; by sequence model)
- Klebsiella variicola (strain 342) (Klebsiella pneumoniae): ppnP, Pyrimidine/purine nucleoside phosphorylase (B5Y110; by sequence model)
- Laribacter hongkongensis (strain HLHK9): ppnP, Pyrimidine/purine nucleoside phosphorylase (C1D7Z6; by sequence model)
- Leptospira borgpetersenii serovar Hardjo-bovis (strain JB197): ppnP, Pyrimidine/purine nucleoside phosphorylase (Q04PM6; by sequence model)
- Leptospira borgpetersenii serovar Hardjo-bovis (strain L550): ppnP, Pyrimidine/purine nucleoside phosphorylase (Q055P9; by sequence model)
- Leptospira interrogans serogroup Icterohaemorrhagiae serovar Lai (strain 56601): ppnP, Pyrimidine/purine nucleoside phosphorylase (Q8F7H3; by sequence model)
- Leptospira interrogans serogroup Icterohaemorrhagiae serovar copenhageni (strain Fiocruz L1-130): ppnP, Pyrimidine/purine nucleoside phosphorylase (Q72NZ6; by sequence model)
- Leptothrix cholodnii (strain ATCC 51168 / LMG 8142 / SP-6) (Leptothrix discophora (strain SP-6)): ppnP, Pyrimidine/purine nucleoside phosphorylase (B1Y2G9; by sequence model)
- Magnetococcus marinus (strain ATCC BAA-1437 / JCM 17883 / MC-1): ppnP, Pyrimidine/purine nucleoside phosphorylase (A0LAN9; by sequence model)
- Marinobacter nauticus (strain ATCC 700491 / DSM 11845 / VT8) (Marinobacter aquaeolei): ppnP, Pyrimidine/purine nucleoside phosphorylase (A1U4L8; by sequence model)
- Methylobacillus flagellatus (strain ATCC 51484 / DSM 6875 / VKM B-1610 / KT): ppnP, Pyrimidine/purine nucleoside phosphorylase (Q1H0L2; by sequence model)
- Methylococcus capsulatus (strain ATCC 33009 / NCIMB 11132 / Bath): ppnP, Pyrimidine/purine nucleoside phosphorylase (Q609M6; by sequence model)
- Nocardia farcinica (strain IFM 10152): ppnP, Pyrimidine/purine nucleoside phosphorylase (Q5YZH4; by sequence model)
- Paraburkholderia phytofirmans (strain DSM 17436 / LMG 22146 / PsJN) (Burkholderia phytofirmans): ppnP, Pyrimidine/purine nucleoside phosphorylase (B2T9B1; by sequence model)
- Paraburkholderia xenovorans (strain LB400): ppnP, Pyrimidine/purine nucleoside phosphorylase (Q13FB9; by sequence model)
- Paracidovorax citrulli (strain AAC00-1) (Acidovorax citrulli): ppnP, Pyrimidine/purine nucleoside phosphorylase (A1TNA3; by sequence model)
- Pectobacterium atrosepticum (strain SCRI 1043 / ATCC BAA-672) (Erwinia carotovora subsp. atroseptica): ppnP, Pyrimidine/purine nucleoside phosphorylase (Q6D871; by sequence model)
- Pectobacterium carotovorum subsp. carotovorum (strain PC1): ppnP, Pyrimidine/purine nucleoside phosphorylase (C6DB05; by sequence model)
- Pelobacter propionicus (strain DSM 2379 / NBRC 103807 / OttBd1): ppnP, Pyrimidine/purine nucleoside phosphorylase (A1AUE4; by sequence model)
- Photobacterium profundum (strain SS9): ppnP, Pyrimidine/purine nucleoside phosphorylase (Q6LLX8; by sequence model)
- Polaromonas naphthalenivorans (strain CJ2): ppnP, Pyrimidine/purine nucleoside phosphorylase (A1VL72; by sequence model)
- Polaromonas sp. (strain JS666 / ATCC BAA-500): ppnP, Pyrimidine/purine nucleoside phosphorylase (Q12D54; by sequence model)
- Pseudoalteromonas atlantica (strain T6c / ATCC BAA-1087): ppnP, Pyrimidine/purine nucleoside phosphorylase (Q15VL9; by sequence model)
- Pseudoalteromonas translucida (strain TAC 125): ppnP, Pyrimidine/purine nucleoside phosphorylase (Q3IDP9; by sequence model)
- Pseudomonas aeruginosa (strain ATCC 15692 / DSM 22644 / CIP 104116 / JCM 14847 / LMG 12228 / 1C / PRS 101 / PAO1): ppnP, Pyrimidine/purine nucleoside phosphorylase (Q9I3E3; by sequence model)
- Pseudomonas aeruginosa (strain LESB58): ppnP, Pyrimidine/purine nucleoside phosphorylase (B7UVE8; by sequence model)
- Pseudomonas aeruginosa (strain UCBPP-PA14): ppnP, Pyrimidine/purine nucleoside phosphorylase (Q02K58; by sequence model)
- Pseudomonas entomophila (strain DSM 28517 / CCUG 61470 / CECT 7985 / L48): ppnP, Pyrimidine/purine nucleoside phosphorylase (Q1ICG2; by sequence model)
- Pseudomonas fluorescens (strain ATCC BAA-477 / NRRL B-23932 / Pf-5): ppnP, Pyrimidine/purine nucleoside phosphorylase (Q4K8Z0; by sequence model)
- Pseudomonas fluorescens (strain Pf0-1): ppnP, Pyrimidine/purine nucleoside phosphorylase (Q3K965; by sequence model)
- Pseudomonas fluorescens (strain SBW25): ppnP, Pyrimidine/purine nucleoside phosphorylase (C3K0G3; by sequence model)
- Pseudomonas paraeruginosa (strain DSM 24068 / PA7) (Pseudomonas aeruginosa (strain PA7)): ppnP, Pyrimidine/purine nucleoside phosphorylase (A6V7S3; by sequence model)
- Pseudomonas putida (strain ATCC 47054 / DSM 6125 / CFBP 8728 / NCIMB 11950 / KT2440): ppnP, Pyrimidine/purine nucleoside phosphorylase (Q88F51; by sequence model)
- Pseudomonas putida (strain ATCC 700007 / DSM 6899 / JCM 31910 / BCRC 17059 / LMG 24140 / F1): ppnP, Pyrimidine/purine nucleoside phosphorylase (A5W0W6; by sequence model)
- Pseudomonas putida (strain GB-1): ppnP, Pyrimidine/purine nucleoside phosphorylase (B0KPU9; by sequence model)
- Pseudomonas putida (strain W619): ppnP, Pyrimidine/purine nucleoside phosphorylase (B1JBX3; by sequence model)
- Pseudomonas savastanoi pv. phaseolicola (strain 1448A / Race 6) (Pseudomonas syringae pv. phaseolicola (strain 1448A / Race 6)): ppnP, Pyrimidine/purine nucleoside phosphorylase (Q48KQ0; by sequence model)
- Pseudomonas syringae pv. syringae (strain B728a): ppnP, Pyrimidine/purine nucleoside phosphorylase (Q4ZVE4; by sequence model)
- Pseudomonas syringae pv. tomato (strain ATCC BAA-871 / DC3000): ppnP, Pyrimidine/purine nucleoside phosphorylase (Q884R6; by sequence model)
- Psychrobacter arcticus (strain DSM 17307 / VKM B-2377 / 273-4): ppnP2, Pyrimidine/purine nucleoside phosphorylase 2 (Q4FTI5; by sequence model); ppnP1, Pyrimidine/purine nucleoside phosphorylase 1 (Q4FVM5; by sequence model)
- Psychrobacter cryohalolentis (strain ATCC BAA-1226 / DSM 17306 / VKM B-2378 / K5): ppnP2, Pyrimidine/purine nucleoside phosphorylase 2 (Q1QCI5; by sequence model); ppnP1, Pyrimidine/purine nucleoside phosphorylase 1 (Q1QEQ5; by sequence model)
- Psychromonas ingrahamii (strain DSM 17664 / CCUG 51855 / 37): ppnP, Pyrimidine/purine nucleoside phosphorylase (A1SZG8; by sequence model)
- Ralstonia nicotianae (strain ATCC BAA-1114 / GMI1000) (Ralstonia solanacearum): ppnP, Pyrimidine/purine nucleoside phosphorylase (Q8XWC2; by sequence model)
- Ralstonia pickettii (strain 12J): ppnP, Pyrimidine/purine nucleoside phosphorylase (B2UBA2; by sequence model)
- Rhodopirellula baltica (strain DSM 10527 / NCIMB 13988 / SH1): ppnP, Pyrimidine/purine nucleoside phosphorylase (Q7USA1; by sequence model)
- Saccharophagus degradans (strain 2-40 / ATCC 43961 / DSM 17024): ppnP, Pyrimidine/purine nucleoside phosphorylase (Q21KC3; by sequence model)
- Salmonella agona (strain SL483): ppnP, Pyrimidine/purine nucleoside phosphorylase (B5EWS3; by sequence model)
- Salmonella arizonae (strain ATCC BAA-731 / CDC346-86 / RSK2980): ppnP, Pyrimidine/purine nucleoside phosphorylase (A9MMR9; by sequence model)
- Salmonella choleraesuis (strain SC-B67): ppnP, Pyrimidine/purine nucleoside phosphorylase (Q57SH3; by sequence model)
- Salmonella dublin (strain CT_02021853): ppnP, Pyrimidine/purine nucleoside phosphorylase (B5FKP6; by sequence model)
- Salmonella enteritidis PT4 (strain P125109): ppnP, Pyrimidine/purine nucleoside phosphorylase (B5QTE0; by sequence model)
- Salmonella gallinarum (strain 287/91 / NCTC 13346): ppnP, Pyrimidine/purine nucleoside phosphorylase (B5R5Y2; by sequence model)
- Salmonella heidelberg (strain SL476): ppnP, Pyrimidine/purine nucleoside phosphorylase (B4T8N0; by sequence model)
- Salmonella newport (strain SL254): ppnP, Pyrimidine/purine nucleoside phosphorylase (B4SW31; by sequence model)
- Salmonella paratyphi A (strain AKU_12601): ppnP, Pyrimidine/purine nucleoside phosphorylase (B5BDE2; by sequence model)
- Salmonella paratyphi A (strain ATCC 9150 / SARB42): ppnP, Pyrimidine/purine nucleoside phosphorylase (Q5PFU0; by sequence model)
- Salmonella paratyphi B (strain ATCC BAA-1250 / SPB7): ppnP, Pyrimidine/purine nucleoside phosphorylase (A9MX47; by sequence model)
- Salmonella paratyphi C (strain RKS4594): ppnP, Pyrimidine/purine nucleoside phosphorylase (C0Q7R4; by sequence model)
- Salmonella schwarzengrund (strain CVM19633): ppnP, Pyrimidine/purine nucleoside phosphorylase (B4TZG4; by sequence model)
- Salmonella typhi: ppnP, Pyrimidine/purine nucleoside phosphorylase (Q8Z8Y9; by sequence model)
- Salmonella typhimurium (strain LT2 / SGSC1412 / ATCC 700720): ppnP, Pyrimidine/purine nucleoside phosphorylase (Q8ZRE7; by sequence model)
- Serratia proteamaculans (strain 568): ppnP, Pyrimidine/purine nucleoside phosphorylase (A8GAJ0; by sequence model)
- Shewanella amazonensis (strain ATCC BAA-1098 / SB2B): ppnP, Pyrimidine/purine nucleoside phosphorylase (A1SB70; by sequence model)
- Shewanella baltica (strain OS155 / ATCC BAA-1091): ppnP, Pyrimidine/purine nucleoside phosphorylase (A3CZ93; by sequence model)
- Shewanella baltica (strain OS185): ppnP, Pyrimidine/purine nucleoside phosphorylase (A6WHZ7; by sequence model)
- Shewanella baltica (strain OS195): ppnP, Pyrimidine/purine nucleoside phosphorylase (A9KX59; by sequence model)
- Shewanella baltica (strain OS223): ppnP, Pyrimidine/purine nucleoside phosphorylase (B8E465; by sequence model)
- Shewanella denitrificans (strain OS217 / ATCC BAA-1090 / DSM 15013): ppnP, Pyrimidine/purine nucleoside phosphorylase (Q12P69; by sequence model)
- Shewanella frigidimarina (strain NCIMB 400): ppnP, Pyrimidine/purine nucleoside phosphorylase (Q088X9; by sequence model)
- Shewanella halifaxensis (strain HAW-EB4): ppnP, Pyrimidine/purine nucleoside phosphorylase (B0TV29; by sequence model)
- Shewanella oneidensis (strain ATCC 700550 / JCM 31522 / CIP 106686 / LMG 19005 / NCIMB 14063 / MR-1): ppnP, Pyrimidine/purine nucleoside phosphorylase (Q8E927; by sequence model)
- Shewanella pealeana (strain ATCC 700345 / ANG-SQ1): ppnP, Pyrimidine/purine nucleoside phosphorylase (A8H8U2; by sequence model)
- Shewanella putrefaciens (strain CN-32 / ATCC BAA-453): ppnP, Pyrimidine/purine nucleoside phosphorylase (A4Y2C8; by sequence model)
- Shewanella sp. (strain ANA-3): ppnP, Pyrimidine/purine nucleoside phosphorylase (A0KRT7; by sequence model)
- Shewanella sp. (strain MR-4): ppnP, Pyrimidine/purine nucleoside phosphorylase (Q0HNM4; by sequence model)
- Shewanella sp. (strain MR-7): ppnP, Pyrimidine/purine nucleoside phosphorylase (Q0HQ66; by sequence model)
- Shewanella sp. (strain W3-18-1): ppnP, Pyrimidine/purine nucleoside phosphorylase (A1REI6; by sequence model)
- Shigella boydii serotype 18 (strain CDC 3083-94 / BS512): ppnP, Pyrimidine/purine nucleoside phosphorylase (B2U3Z3; by sequence model)
- Shigella boydii serotype 4 (strain Sb227): ppnP, Pyrimidine/purine nucleoside phosphorylase (Q325K7; by sequence model)
- Shigella dysenteriae serotype 1 (strain Sd197): ppnP, Pyrimidine/purine nucleoside phosphorylase (Q32JE0; by sequence model)
- Shigella flexneri: ppnP, Pyrimidine/purine nucleoside phosphorylase (P0C040; by sequence model)
- Shigella flexneri serotype 5b (strain 8401): ppnP, Pyrimidine/purine nucleoside phosphorylase (Q0T7J7; by sequence model)
- Shigella sonnei (strain Ss046): ppnP, Pyrimidine/purine nucleoside phosphorylase (Q3Z519; by sequence model)
- Sorangium cellulosum (strain So ce56) (Polyangium cellulosum (strain So ce56)): ppnP, Pyrimidine/purine nucleoside phosphorylase (A9FFI1; by sequence model)
- Sulfurimonas denitrificans (strain ATCC 33889 / DSM 1251) (Thiomicrospira denitrificans (strain ATCC 33889 / DSM 1251)): ppnP, Pyrimidine/purine nucleoside phosphorylase (Q30NQ5; by sequence model)
- Sulfurovum sp. (strain NBC37-1): ppnP, Pyrimidine/purine nucleoside phosphorylase (A6QCX3; by sequence model)
- Syntrophotalea carbinolica (strain DSM 2380 / NBRC 103641 / GraBd1) (Pelobacter carbinolicus): ppnP, Pyrimidine/purine nucleoside phosphorylase (Q3A4X0; by sequence model)
- Teredinibacter turnerae (strain ATCC 39867 / T7901): ppnP, Pyrimidine/purine nucleoside phosphorylase (C5BHX0; by sequence model)
- Thiobacillus denitrificans (strain ATCC 25259 / T1): ppnP, Pyrimidine/purine nucleoside phosphorylase (Q3SHT2; by sequence model)
- Tolumonas auensis (strain DSM 9187 / NBRC 110442 / TA 4): ppnP, Pyrimidine/purine nucleoside phosphorylase (C4L823; by sequence model)
- Trichlorobacter lovleyi (strain ATCC BAA-1151 / DSM 17278 / SZ) (Geobacter lovleyi): ppnP, Pyrimidine/purine nucleoside phosphorylase (B3E2L0; by sequence model)
- Vibrio atlanticus (strain LGP32) (Vibrio splendidus (strain Mel32)): ppnP, Pyrimidine/purine nucleoside phosphorylase (B7VTF8; by sequence model)
- Vibrio campbellii (strain ATCC BAA-1116): ppnP, Pyrimidine/purine nucleoside phosphorylase (A7N609; by sequence model)
- Vibrio cholerae serotype O1 (strain ATCC 39315 / El Tor Inaba N16961): ppnP, Pyrimidine/purine nucleoside phosphorylase (Q9KKY0; by sequence model)
- Vibrio parahaemolyticus serotype O3:K6 (strain RIMD 2210633): ppnP, Pyrimidine/purine nucleoside phosphorylase (Q87K41; by sequence model)
- Vibrio vulnificus (strain CMCP6): ppnP, Pyrimidine/purine nucleoside phosphorylase (Q8D4S0; by sequence model)
- Vibrio vulnificus (strain YJ016): ppnP, Pyrimidine/purine nucleoside phosphorylase (Q7MGC2; by sequence model)
- Wolinella succinogenes (strain ATCC 29543 / DSM 1740 / CCUG 13145 / JCM 31913 / LMG 7466 / NCTC 11488 / FDC 602W) (Vibrio succinogenes): ppnP, Pyrimidine/purine nucleoside phosphorylase (Q7MSS9; by sequence model)
- Yersinia enterocolitica serotype O:8 / biotype 1B (strain NCTC 13174 / 8081): ppnP, Pyrimidine/purine nucleoside phosphorylase (A1JNV1; by sequence model)
- Yersinia pestis: ppnP, Pyrimidine/purine nucleoside phosphorylase (Q8ZC17; by sequence model)
- Yersinia pestis (strain Pestoides F): ppnP, Pyrimidine/purine nucleoside phosphorylase (A4TPJ3; by sequence model)
- Yersinia pestis bv. Antiqua (strain Angola): ppnP, Pyrimidine/purine nucleoside phosphorylase (A9R2W2; by sequence model)
- Yersinia pestis bv. Antiqua (strain Antiqua): ppnP, Pyrimidine/purine nucleoside phosphorylase (Q1C4F4; by sequence model)
- Yersinia pestis bv. Antiqua (strain Nepal516): ppnP, Pyrimidine/purine nucleoside phosphorylase (Q1CLB9; by sequence model)
- Yersinia pseudotuberculosis serotype I (strain IP32953): ppnP, Pyrimidine/purine nucleoside phosphorylase (Q66DY1; by sequence model)
- Yersinia pseudotuberculosis serotype IB (strain PB1/+): ppnP, Pyrimidine/purine nucleoside phosphorylase (B2K6R0; by sequence model)
- Yersinia pseudotuberculosis serotype O:1b (strain IP 31758): ppnP, Pyrimidine/purine nucleoside phosphorylase (A7FLH4; by sequence model)
- Yersinia pseudotuberculosis serotype O:3 (strain YPIII): ppnP, Pyrimidine/purine nucleoside phosphorylase (B1JIG6; by sequence model)

Literature: PMID:27941785
